Urea degradation in Oryza sativa subsp. indica (Rice)

Class: Nitrogen metabolism

Sub-pathway: CO(2) and NH(3) from urea (urease route)
Step 1 of 1: Urease, UniProt E0ZS48, EC 3.5.1.5
  urea + 2 H2O + H(+) => hydrogencarbonate + 2 NH4(+) [RHEA:20557] PMID:20631318
  Cofactors: Ni(2+)
  Evidence for the pathway: curator inference
